The canonical Wnt signaling pathway
The involvement of the wnt signaling pathway and TCF7L2 in diabetes mellitus: The current understanding, dispute, and perspective. Wilfred Ip, et al. Cell Biosci. 2012;2:28-28. PMC3468386, Figure 1

Schematic of the canonical Wnt signaling pathway. A) In the absence of Wnt ligands, β-cat is sequestered in the cytoplasm by the destruction complex consisting of APC, axin, GSK-3, and CK-1α, leading to its degradation by the proteasome. TCF and Groucho bind to the promoters of Wnt target genes and repress their expression. B) Upon binding of a Wnt ligand to the Frizzled receptor and LRP-5/6 co-receptor, the destruction complex is disrupted by Dvl. In turn, β-cat enters the nucleus where it forms the bipartite transcription factor β-cat/TCF and stimulates Wnt target gene expression. GPCR, G-protein coupled receptor. Dvl, dishevelled. APC, adenomatous polyposis coli. GSK-3, glycogen synthase kinase-3. CK-1α, casein kinase 1α. IR, insulin receptor. HDAC, histone deacetylase. CtBP-1, C-terminal binding protein-1. H/N, hormone/neurotransmitter. PKA, protein kinase A. Ins, insulin. CBP, cAMP response element-binding (CREB) binding protein.

Text mining of the figure suggests these Homo sapiens genes: APC, INS, CTBP1
